A glycan

Properties:
- Mass: 1559.4
- Composition: (Glc)1 (GlcNAc)2 (Man)6

This glycan is (Glc)1 (GlcNAc)2 (Man)6.
KEGG glycan G01863

Cross-references:
- CCSD
- :
- 6170
- 18302
- 21611
- GlyTouCan:
- G00433KW
- JCGGDB:
- JCGG-STR009025
